Pathway: thiamine diphosphate biosynthesis
Organism: Oleidesulfovibrio alaskensis (strain ATCC BAA-1058 / DSM 17464 / G20) (Desulfovibrio alaskensis)

Class: Cofactor biosynthesis

Member: Thiazole synthase, gene thiG (Dde_1555), UniProt Q311P4, EC 2.8.1.10
  [ThiS sulfur-carrier protein]-C-terminal-Gly-aminoethanethioate + 2-iminoacetate + 1-deoxy-D-xylulose 5-phosphate = [ThiS sulfur-carrier protein]-C-terminal Gly-Gly + 2-[(2R,5Z)-2-carboxy-4-methylthiazol-5(2H)-ylidene]ethyl phosphate + 2 H2O + H(+) [RHEA:26297]
  Location: Cytoplasm
  Function: Catalyzes the rearrangement of 1-deoxy-D-xylulose 5-phosphate (DXP) to produce the thiazole phosphate moiety of thiamine. Sulfur is provided by the thiocarboxylate moiety of the carrier protein ThiS. In vitro, sulfur can be provided by H(2)S.
  Evidence for the pathway: by sequence model

Sub-pathway: 4-methyl-5-(2-phosphoethyl)-thiazole from 5-(2-hydroxyethyl)-4-methylthiazole
Step 1 of 1: Hydroxyethylthiazole kinase, gene thiM (Dde_1378), UniProt Q312G9, EC 2.7.1.50
  5-(2-hydroxyethyl)-4-methylthiazole + ATP = 4-methyl-5-(2-phosphooxyethyl)-thiazole + ADP + H(+) [RHEA:24212]
  Cofactors: Mg(2+)
  Evidence for the pathway: by sequence model
